A KEGG ortholog group

[Reactions catalysed]
  4-Hydroxylaminobenzoate + H2O <=> 3,4-Dihydroxybenzoate + Ammonia (R13558)

[Pathways]
  Aminobenzoate degradation (map00627)
  Microbial metabolism in diverse environments (map01120)

This ortholog is 4-hydroxylaminobenzoate lyase.
KEGG ortholog K28520
Symbol: phnB
EC: 4.3.3.-
